Ortholog: Enterobacteria phage capsid decoration protein
KEGG ortholog K26962
Symbol: D

## Pathways
  Virion - Bacteriophage lambda (map03258)

## Functional classification
  KEGG Orthology (KO) > Brite Hierarchies > Viral protein families > Viral proteins
  Viral proteins > dsDNA viruses (phages) > Escherichia phage

## References
  Witkiewicz H and Schweiger M. The head protein D of bacterial virus lambda is related to eukaryotic chromosomal proteins. EMBO J 1:1559-64 (1982) PMID:6233140
  Dokland T and Murialdo H. Structural transitions during maturation of bacteriophage lambda capsids. J Mol Biol 233:682-94 (1993) PMID:8411174
